Characterised fungal biosynthetic genes: brassicicene C (FunBGCs)

Organism: Alternaria brassicicola ATCC 96836

Genes, in cluster order
- orf6 (BAI44848.1): methyltransferase Orf6